MNXR105902: Y+LAT2 Utilized transport

Reaction: Na(+) [side 1] + L-isoleucine [side 1] + L-citrulline [side 2] = Na(+) [side 2] + L-isoleucine [side 2] + L-citrulline [side 1]
Mass and charge balanced. Transport between compartments.
Compounds:
- Na(+) (MNXM27; chebi:29101), Na, charge 1, SMILES [Na+]
- L-isoleucine (MNXM728337; chebi:58045), C6H13NO2, charge 0, SMILES CC[C@H](C)[C@H]([NH3+])C(=O)[O-]
- L-citrulline (MNXM732471; chebi:57743), C6H13N3O3, charge 0, SMILES NC(=O)NCCC[C@H]([NH3+])C(=O)[O-]

The same reaction in each source database:
- BiGG r1991 (Y+LAT2 Utilized transport): L-Isoleucine [cytosol] + Sodium [cytosol] + L-Citrulline [extracellular] = L-Citrulline [cytosol] + L-Isoleucine [extracellular] + Sodium [extracellular]
